Transport of HA trimer, NA tetramer and M2 tetramer from the endoplasmic reticulum to the Golgi Apparatus

Organism: Homo sapiens
Source: Reactome R-HSA-168874; GO: intracellular transport of viral protein in host cell (GO:0019060)

Part of: Assembly of Viral Components at the Budding Site

Processed viral proteins are transported from the endoplasmic reticulum to the Golgi apparatus.
PMID: 0

Steps in order:

Step 1. Budding of vesicle with the HA trimer, NA tetramer and M2 tetramer from the endoplasmic reticulum into the cytosol
Viral proteins are packaged into a golgi apparatus bound transport vesicle.
Inputs: Glycosylated and folded HA trimer [endoplasmic reticulum membrane] + Glycosylated NA Tetramer [endoplasmic reticulum membrane] + M2 Tetramer [endoplasmic reticulum membrane]
Outputs: Glycosylated and folded HA trimer [endocytic vesicle membrane] + Glycosylated NA Tetramer [endocytic vesicle membrane] + M2 Tetramer [endocytic vesicle membrane]
Where:
  Glycosylated and folded HA trimer = complex of 3 Glycosylated and folded HA
  Glycosylated NA Tetramer = complex of 4 Glycosylated NA
  M2 Tetramer = complex of 4 M2
PMID: 0
Next: step 2

Step 2. Fusion of vesicle containing the HA trimer, NA tetramer and M2 tetramer to the Golgi apparatus
Once the tranport vesicle arrives at the golgi apparatus, it docks and dumps its contents into the golgi lumen.
Inputs: Glycosylated and folded HA trimer [endocytic vesicle membrane] + Glycosylated NA Tetramer [endocytic vesicle membrane] + M2 Tetramer [endocytic vesicle membrane]
Outputs: M2 Tetramer [Golgi membrane] + Glycosylated and folded HA trimer [Golgi membrane] + Glycosylated NA Tetramer [Golgi membrane]
PMID: 0
Leads on, in another pathway, to: Palmitoylation of cysteine residues on M2 in the cis-golgi network (in Assembly of Viral Components at the Budding Site); Palmitoylation of cysteine residues on HA in the cis-Golgi network (in Assembly of Viral Components at the Budding Site); Association of NP into rafts (in Assembly of Viral Components at the Budding Site)

Participating genes (0): 
Influenza A virus (A/Puerto Rico/8/1934(H1N1)) genes: HA, M, NA